Glycolysis in Acinetobacter baumannii (strain ACICU)

Class: Carbohydrate degradation

Sub-pathway: D-glyceraldehyde 3-phosphate and glycerone phosphate from D-glucose
Step 2 of 4: Glucose-6-phosphate isomerase, gene pgi (ACICU_00090), UniProt B2I056, EC 5.3.1.9
  alpha-D-glucose 6-phosphate = beta-D-fructose 6-phosphate [RHEA:11816]
  Location: Cytoplasm
  Evidence for the pathway: by sequence model

Sub-pathway: D-glyceraldehyde 3-phosphate from glycerone phosphate
Step 1 of 1: Triosephosphate isomerase, gene tpiA (ACICU_00346), UniProt B2I2M3, EC 5.3.1.1
  D-glyceraldehyde 3-phosphate = dihydroxyacetone phosphate [RHEA:18585]
  Location: Cytoplasm
  Function: Involved in the gluconeogenesis. Catalyzes stereospecifically the conversion of dihydroxyacetone phosphate (DHAP) to D-glyceraldehyde-3-phosphate (G3P).
  Evidence for the pathway: by sequence model

Sub-pathway: pyruvate from D-glyceraldehyde 3-phosphate
Step 2 of 5: Phosphoglycerate kinase, gene pgk (ACICU_01590), UniProt B2HZB6, EC 2.7.2.3
  (2R)-3-phosphoglycerate + ATP = (2R)-3-phospho-glyceroyl phosphate + ADP [RHEA:14801]
  Location: Cytoplasm
  Evidence for the pathway: by sequence model
Step 4 of 5: Enolase, gene eno (ACICU_02007), UniProt B2I2A5, EC 4.2.1.11
  (2R)-2-phosphoglycerate = phosphoenolpyruvate + H2O [RHEA:10164]
  Cofactors: Mg(2+)
  Location: Cytoplasm. Secreted. Cell surface
  Evidence for the pathway: by sequence model
